Reaction: alpha-D-glucose (MNXM1105027) = D-fructose (MNXM1363862)
Mass and charge balanced.
Compounds:
- alpha-D-glucose (MNXM1105027; chebi:17925), C6H12O6, charge 0, SMILES OC[C@H]1O[C@H](O)[C@H](O)[C@@H](O)[C@@H]1O
- D-fructose (MNXM1363862; chebi:37721), C6H12O6, charge 0, SMILES OC[C@H]1OC(O)(CO)[C@@H](O)[C@@H]1O

The same reaction in each source database:
- KEGG: alpha-D-Glucose <=> D-Fructose
- ModelSEED: alpha-D-Glucose = D-Fructose

Names: alpha-D-glucose aldose-ketose-isomerase; alpha-D-Glucose aldose-ketose-isomerase; R00878; rxn607_r; rxn607_v; xylose isomerase
EC numbers: 5.3.1.5 (xylose isomerase)
Source identifiers: KEGG R00878, ModelSEED rxn15087, ModelSEED rxn32384, ModelSEED rxn32387
MetaNetX MNXR146754
